Relations of Homo sapiens NUDC in Comparative Toxicogenomics Database, through Pathway Commons
Gene-to-gene relations here were derived automatically, often by joining two papers through a shared chemical. They need not mean that one gene acts on the other.

NUDC has its expression controlled by FGF2 [PMID 37664457].
NUDC has its state changed by OGA.
NUDC is affected by 2-palmitoylglycerol [PMID 37199045]; Bisphenol B [PMID 34186270]; FR900359 [PMID 37730182]; Resveratrol [PMID 23557933]; Selenium [PMID 19244175]; Vitamin E [PMID 19244175]; Zinc deficiency [PMID 18593933]; acrylamide [PMID 32763439]; aflatoxin B1 [PMID 27153756]; all-trans-retinoic acid [PMID 33167477]; benzo[a]pyrene [PMID 27901495]; bisphenol A [PMID 29275510, 30816183, 32528016, 33221593, 35598803, 37567409]; bisphenol F [PMID 34186270]; cadmium atom [PMID 35301059]; cadmium dichloride [PMID 23828170]; caffeine [PMID 35688186]; chloropicrin [PMID 26352163]; cosmetic [PMID 33325755]; coumarin [PMID 35688186]; cyclosporin A [PMID 20106945]; dicrotophos [PMID 28302478]; enzyme inhibitor [PMID 23301498]; flame retardant [PMID 33325755]; hydralazine [PMID 17183730]; ivermectin [PMID 32959892].
NUDC is affected by perfluorooctanoic acid [PMID 33325755]; phenethyl isothiocyanate; phytoestrogen [PMID 33325755]; plasticiser [PMID 33325755]; quercetin [PMID 35688186]; ribonucleotide; sodium arsenite [PMID 34032870]; valproic acid [PMID 17183730, 23179753].